Organism: Homo sapiens

Regulation collected from pathway and interaction resources:
CDC42 (Cell division control protein 42 homolog) activates [this gene product] [HINT, HPRD, HuRI, IntAct, Lit-BM-17, SPIKE, Wang; PMID 12032833, 32707033, 11756552, 20936779, 32296183, 16189514]
[this gene product] ([this gene product]) activates [this gene product] [HINT, HPRD, HPRD-phos, PhosphoSite, SIGNOR, iPTMnet, phosphoELM; PMID 11756552, 17292838, 31219614, 12860998]
RAC1 (Ras-related C3 botulinum toxin substrate 1) activates [this gene product] [HPRD, SPIKE, Wang; PMID 11756552, 16189514]
HNF4A (Hepatocyte nuclear factor 4-alpha) acts on [this gene product] [SPIKE; PMID 15615695]
Signalling regulators without a cited paper, each activates [this gene product]: GNG12, NCK1, NCK2, RAC2, RAC3 [Wang]
FOXP3 (Forkhead box protein P3) regulates transcription of [this gene product] [HTRIdb; PMID 20554955]
Phosphorylation at His19 by [this gene product] [SIGNOR; PMID 12860998]
Phosphorylation at His22 by [this gene product] [SIGNOR; PMID 12860998]
Phosphorylation at Ser573 by [this gene product] [HPRD, KEA, PhosphoSite, phosphoELM; PMID 11756552]
Binding partners, no direction known: ATPAF2 [HINT, IntAct; PMID 25910212, 25416956, 31515488]; CARD9 [HuRI, IntAct; PMID 25416956, 31515488]; PRPF31 [HINT, HuRI, IntAct; PMID 25910212, 32296183]

Intercellular roles and location: intracellular, receptor

Target: PAK5
Identifier: Q9P286
Protein name: Serine/threonine-protein kinase PAK 5